Text mining of the figure suggests these Homo sapiens genes: ITPR3, MAVS, IRF3, IRF7, DROSHA, SNORA81, EIF4A2

Caption: Schematic diagram of the proposed mechanisms in SS MSG. The miR-1248 plays a dual role by (1) associating with RIG-I and activating IFN-β synthesis and (2) down-regulating both DAK and ITPR3 expression in a canonical microRNA pathway. Reduction of DAK leads to an increase of IFN-β production, while reduction of ITPR3 impairs SOCE signaling and results in decreased salivary flow. The endogenous level of miR-1248 in acinar cells can be elevated from exogenous miR-1248 transported by the exosomes secreted from infiltrated lymphocytes. ER: endoplasmic reticulum; PLC: phospholipase C. M3R: muscarinic receptor 3.
Paper: Dual function of miR-1248 links interferon induction and calcium signaling defects in Sjögren's syndrome. Shyh-Ing Jang, et al. EBioMedicine. 2019 Oct;48:526-538. PMC6838412, Fig. 7
Pathway figure: Proposed mechanisms in SS MSG
